Organism: Bos taurus
Type: enzyme
General function: Amino acid transport and metabolism
Specific function: Functions as a sodium-dependent amino acid transporter. Mediates the saturable, pH-sensitive and electrogenic cotransport of neutral amino acids and sodium ions with a stoichiometry of 1:1. May function in the transport of amino acids at the blood-brain barrier and in the supply of maternal nutrients to the fetus through the placenta (By similarity).

Associated metabolites:
Choline; Sodium

Protein: Sodium-coupled neutral amino acid transporter 2 (gene SLC38A2, UniProt A2VE31, BMDBP02085)